Caption: Proposed lignin biosynthetic pathway in grasses. PTAL, Phe and Tyr ammonia lyase; TAL, Tyr ammonia lyase; PAL, Phe ammonia lyase; C4H, cinnamate 4-hydroxylase; 4CL, 4-coumarate CoA ligase; HCT, p-hydroxycinnamoyl-CoA:quinate/shikimate p-hydroxycinnamoyltransferase; C3′H, p-coumaroyl ester 3-hydroxylase; CSE, caffeoyl shikimate esterase; CCR, cinnamoyl-CoA reductase; CCoAOMT, caffeoyl-CoA O-methyltransferase; CAld5H, coniferaldehyde 5-hydroxylase; CAldOMT, 5-hydroxyconiferaldehyde O-methyltransferase; CAD, cinnamyl alcohol dehydrogenase; PMT, p-coumaroyl-CoA:monolignol transferase; CHS, chalcone synthase; CHI, chalcone isomerase; FNSII, flavone synthase II; F3′H, flavonoid 3′-hydroxylase; FOMT, flavonoid O-methyltransferase; C5′H, crysoeriol 5′-hydroxylase; LAC, laccase; PRX, peroxidase.
Paper: Disrupting Flavone Synthase II Alters Lignin and Improves Biomass Digestibility. Pui Ying Lam, et al. Plant Physiol. 2017 Jun;174(2):972-985. PMC5462022, F1
Pathway figure: Proposed lignin biosynthetic pathway in grasses
